8-Hydroxy-2'-Deoxyguanosine
Oncorhynchus keta, Comparative Toxicogenomics Database, MeSH D000080242

Effects on cell and tissue processes:
- [[manganese chloride co-treated with Epinephrine co-treated with ferric nitrilotriacetate] results in increased DNA modification] which results in increased abundance of 8-Hydroxy-2'-Deoxyguanosine, in Spermatozoa, Chromosomes, Mammalian (PMID 33012730)
